Ortholog: SH2 domain-containing protein 3C
KEGG ortholog K23690
Symbol: SH2D3C

## Functional classification
KEGG Orthology (KO) > Brite Hierarchies > Protein families: signaling and cellular processes > Domain-containing proteins not elsewhere classified
Domain-containing proteins not elsewhere classified > Src homology (SH) domain-containing proteins > Other SH2 and SH3-containing proteins

## Genes in model organisms
Homo sapiens (human): SH2D3C
Mus musculus (house mouse): Sh2d3c
Drosophila melanogaster (fruit fly): CG9098
Rattus norvegicus (rat): Sh2d3c
Danio rerio (zebrafish): sh2d3cb, sh2d3ca

## Cross-references
GO: 0005070

## References
Lu Y et al. NSP1 defines a novel family of adaptor proteins linking integrin and tyrosine kinase receptors to the c-Jun N-terminal kinase/stress-activated protein kinase signaling pathway. J Biol Chem 274:10047-52 (1999) doi:10.1074/jbc.274.15.10047
